Chorismate biosynthesis in Haemophilus influenzae (strain PittGG)

Class: Metabolic intermediate biosynthesis

Sub-pathway: chorismate from D-erythrose 4-phosphate and phosphoenolpyruvate
Step 2 of 7: 3-dehydroquinate synthase, gene aroB (CGSHiGG_03655), UniProt A5UG10, EC 4.2.3.4
  7-phospho-2-dehydro-3-deoxy-D-arabino-heptonate = 3-dehydroquinate + phosphate [RHEA:21968]
  Cofactors: Co(2+), Zn(2+), NAD(+)
  Location: Cytoplasm
  Evidence for the pathway: by sequence model
Step 3 of 7: 3-dehydroquinate dehydratase, gene aroQ (CGSHiGG_08430), UniProt A5UIB2, EC 4.2.1.10
  3-dehydroquinate = 3-dehydroshikimate + H2O [RHEA:21096]
  Evidence for the pathway: by sequence model
Step 4 of 7: Shikimate dehydrogenase (NADP(+)), gene aroE (CGSHiGG_06560), UniProt A5UHE8, EC 1.1.1.25
  shikimate + NADP(+) = 3-dehydroshikimate + NADPH + H(+) [RHEA:17737]
  Function: Involved in the biosynthesis of the chorismate, which leads to the biosynthesis of aromatic amino acids. Catalyzes the reversible NADPH linked reduction of 3-dehydroshikimate (DHSA) to yield shikimate (SA).
  Evidence for the pathway: by sequence model
Step 5 of 7: Shikimate kinase, gene aroK (CGSHiGG_03650), UniProt A5UG09, EC 2.7.1.71
  shikimate + ATP = 3-phosphoshikimate + ADP + H(+) [RHEA:13121]
  Cofactors: Mg(2+)
  Location: Cytoplasm
  Function: Catalyzes the specific phosphorylation of the 3-hydroxyl group of shikimic acid using ATP as a cosubstrate.
  Evidence for the pathway: by sequence model
Step 6 of 7: 3-phosphoshikimate 1-carboxyvinyltransferase, gene aroA (CGSHiGG_10170), UniProt A5UJ35, EC 2.5.1.19
  3-phosphoshikimate + phosphoenolpyruvate => 5-O-(1-carboxyvinyl)-3-phosphoshikimate + phosphate [RHEA:21256]
  Location: Cytoplasm
  Evidence for the pathway: by sequence model
Step 7 of 7: Chorismate synthase, gene aroC (CGSHiGG_03590), UniProt A5UFZ9, EC 4.2.3.5
  5-O-(1-carboxyvinyl)-3-phosphoshikimate = chorismate + phosphate [RHEA:21020]
  Cofactors: FMNH2
  Function: Catalyzes the anti-1,4-elimination of the C-3 phosphate and the C-6 proR hydrogen from 5-enolpyruvylshikimate-3-phosphate (EPSP) to yield chorismate, which is the branch point compound that serves as the starting substrate for the three terminal pathways of aromatic amino acid biosynthesis. This reaction introduces a second double bond into the aromatic ring system.
  Evidence for the pathway: by sequence model
